Curated chemical-gene interactions, Comparative Toxicogenomics Database
Organism: Homo sapiens

The compound results in decreased expression of mRNA:
- IL1B, S100A10, S100A11, S100A12, S100A4, S100A6, S100A9, TNF (PMID 20667563)

The compound results in decreased secretion of:
- IL6 (PMID 20667563)

Compound: miglitol (MeSH C045621)
